Organism: Homo sapiens

Ligands in cell-cell communication lists:
- IL5 (Interleukin-5): listed by CellChatDB (via LIANA), CellPhoneDB (via LIANA), CellPhoneDB v5, Cellinker (via LIANA), ICELLNET (via LIANA), ICELLNET v2, LIANA consensus, OmniPath ligrecextra; Signaling by Interleukin; ligand-receptor; Cytokine: type 1; PMID 1833065, 10880230, 7721873, 1732409, 11748263

Receptor: CSF2RB+IL5RA